T cell receptor and co-stimulatory signaling
Homo sapiens pathway, WikiPathways WP2583
Classified as: calcineurin signaling pathway; T cell; Toll-like receptor signaling pathway; nuclear factor of activated T-cells signaling pathway

The activation and translocation of transcription factors NFAT, AP-1 and NF-kappa-B via the co-stimulatory signaling cascade triggered by MHC peptide, B7 proteins and PD-L1. The activation of NFAT involves a Ca²⁺/calcineurin disruption of a massive RNA-protein complex prior to its translocation into the nucleus and ultimate transcription factor activity.

Proteins on this pathway have targeted assays available via the CPTAC Assay Portal.

Interactions:
- CD8A:CD8B complex => (LCK, FYN) (CD4/8 binding its ligand activates Lck)
- (LCK, FYN) -> TCRA (TRA):TCRB (TRB) complex
- (LCK, FYN) => CTLA4 (Lck can phosphorylate CTLA-4 ITAMS when CTLA-4 binds B7 ligand)
- (LCK, FYN) => CD28 (Lck can phosphorylate ITAMs on CD28 when it binds its ligand (MHC:peptide) and hence is brought close to the TCR)
- (LCK, FYN) => PDCD1 (Lck can phosphorylate PD-1 ITIMS when PD-1 had bound its ligand and it brought close to the immunological synapse.)
- (LCK, FYN) => ZAP70 (When Zap-70 is recruited to the membrane by docking to phosphorylated ITAMs on The TCR, Lck can phosphorylate Zap-70.)
- (LCK, FYN) => ITK (Once Itk is recruited to the membrane by binding to PIP3, it can be activated/phosphorylated by Lck)
- TCRA (TRA):TCRB (TRB) complex => ZAP70 (Once TCR ITAMs are phosphorylated, Zap-70 can dock there)
- ZAP70 -> LAT / SLP-76 scaffold complex
- LAT / SLP-76 scaffold complex -> ITK
- LAT / SLP-76 scaffold complex -> PLCG1
- ITK -> PLCG1
- CTLA4 -> SHP1 (PTPN6) (Like PD-1, CTLA-4 also has an ITIM. When PP2A is phosphorylated and dissociates from CTLA-4 ITIM, SHPs can dock there.)
- CTLA4 => PI3K (When ITAMs on CTLA-4 have been phosphorylated, P13K can dock there and begin its kinase action.)
- SHP1 (PTPN6) -| TCRA (TRA):TCRB (TRB) complex (When phosphatase SHP binds to phosphorylated ITIMs on PD-1 cytoplasmic tail it becomes an active phosphatases and begins de-phosphorylating neighboring ITAMS and kinases.)
- SHP1 (PTPN6) -| ZAP70 (SHP can de-phosphorylate Zap-70.)
- SHP1 (PTPN6) -| PIP3 (SHP phosphoatase can de-phosphorylate PIP3 and revert it back to PIP2)
- PIP3 -> AKT1 (Akt is recruited to the membrane by PIP3; it can dock there and become activated.)
- PIP3 -> PDK1
- AKT1 -> IKK complex
- IKK complex -> NFKBIA
- NFKBIA -| NFKB1 (IkB hols NFkB in the cytoplams in an inactive state by binding to it. Once IkB is phosphorylated, NFkb is realeased and enters the nucleus.)
- NFKB1 drives transcription or translation of IL2 [nucleus]
- NFKB1 drives transcription or translation of Bcl-xL [nucleus]
- IL2 [nucleus] -> Proliferation (dashed line)
- Bcl-xL [nucleus] -> Survival (dashed line)
- PDK1 -> AKT1
- CD28 => PI3K (P13K binds to phosphorylated CD28 ITAMs)
- PDCD1 -> SHP1 (PTPN6) (SHP-1 and SHP-2 can dock at phosphorylated PD-1 ITIMS)
- PIP2 -> PIP3 (inhibited by PTEN; promoted by PI3K)
- PIP2 -> IP3 (promoted by PLCG1)
- PIP2 -> DAG (promoted by PLCG1)
- IP3 -> Ca²⁺ (IP3 binds the ER to release calcium)
- Ca²⁺ -> CALM1 (Calmodulin binds Ca 2+ ions inducing a conformational change)
- CALM1 -> Calcineurin (PPP3CA) (Once calmodulin das bound Ca ions and changes conformation, it can bind to and activate calcineurin.)
- Calcineurin (PPP3CA) -> NFAT1 (NFATC2) {P}:CSNK1A1:GSK3A:GSK3B:DYRK1A:DYRK2:NRON complex (Dephosphorylation of NFAT by calcineurin allows NFAT to enter the nucleus.)
- NFAT1 (NFATC2) {P}:CSNK1A1:GSK3A:GSK3B:DYRK1A:DYRK2:NRON complex -> NFAT1 (NFATC2)
- NFAT1 (NFATC2) drives transcription or translation of IL2 [nucleus]
- DAG -> PRKCA (DAG recruites PKC to the membrane where i docks to DAG and acts as a kinase.)
- DAG -> RASGRP1
- PRKCA -> IKK complex (Once PKC localizes to the membrane it can phosphorylate membrane protein CARMA1.)
- Ras-GDP -> Ras-GTP (promoted by RASGRP1)
- Ras-GTP stimulates Erk (Ras activates Raf)
- Erk -> AP-1 [nucleus]
- AP-1 [nucleus] drives transcription or translation of IL2 [nucleus]
- RASA1 -| Ras-GTP (Ras-Gap is a GTPase that converts GTP to GDP)

Also drawn, without a connecting line: MHC peptide; B7-1/ B7-2; PD-L1

Genes and proteins (31): LCK, ZAP70, PLCG1, ITK, AKT1, PRKCA, PTPN6, NFKB1, NFATC2, RASA1, CALM1, RASGRP1, PPP3CA, NFKBIA, PTEN, PDK1, CSNK1A1, GSK3A, GSK3B, DYRK1A, DYRK2, NRON, FYN, TRA, TRB, CD8A, CD8B, CD28, CTLA4, PDCD1, IL2

Metabolites: PIP2, PIP3, Ca²⁺, DAG, IP3

Diagram labels: Legend; Protein-protein interaction; Inhibition; Activation / recruitment; Phosphorylation; Dephosphorylation; Necessary precursor; Signaling molecule; Transcription factor; Ligand
Notes on components:
- LCK: Cytoplasmic tyrosine kinase - Lck in its inactive state is bound to CD4/CD8 cytoplasmic tail and it's terminal tyrosine is phosphorylated. Dephosphorylation of this amino acid (by tyrosine phosphotase CD45 -- CD4/CD8 binding its ligand) causes a conformations change in LcK and it becomes an active tyrosine kinase. LcK is activated when the extracellular part of CD8 binds its (MHC:peptide) ligand. Lck is a Src family kinase that is constitutively expressed. It phosphorylates all TCR ITAMS. Rephosphorylation of this carboxyl-terminal tyrosine by Csk returns Lck to the inactive state. Basically, Lck is bound to CD8. When CD8 binds MHC:peptide, Lck gets activated and can phosphorylate nearby ITAMs.
- ZAP70: ZAP-70 is kinase that becomes activated after phosphorylation. It contains to tandem SH2 domains that bind to phosphorylated ITAMs on the TCR complex cytoplasmic tails. It docks at the TCR (requires both ITAM positions to be phosphorylated), is then phosphorylated by Lck, and then recruits other signaling proteins.
- PIP2: PIP2 is a membrane lipid.
- LAT / SLP-76 scaffold complex: Linker for Activation of T cells - LAT is a transmembrane scaffold protein. It can be phosphorylated by Zap-70. This scaffold includes LAT, SLP-76, Grb2, SOS, GADS
- PIP3: PIP3 is a membrane lipid generated from PIP2 by the enzyme P13K. PIP3 has a PH binding domain that can be recognized by PLC-g, Itk, and Atk.
- PLCG1: PLC-g is a phospholipase, a class of enzymes that cleave phospholipids just before the phosphate group. PLC-g is initially brought to the plasma membrane by binding of its PH domain to membrane lipid PIP3. PLC-g then binds to LAT and SLP-76 and can be activated by Itk mediated phosphorylation. PLC-g ultimately produces 3 different second messangers to activate 3 paths leading to different TFs that lead to IL-2 transcription
- ITK: Itk is a membrane associated tryosine kinase. It binds to phosphorylated LAT and SLP-76 scafflods. From here is activates PLC-g by phosphorylation
- AKT1: Akt is a serine/threonine-specific protein kinase that plays a key role in many cellular processes such as glucose metabolism, apoptosis, cell proliferation, transcription, and cell migration. Akt is recruited to the membrane by PIP3. Here Akt can be activated / phosphorylated (indirectly) by P13K and can then phosphorylate a variety of downstream pathways. Noteably, Akt promotes cell survival by inhibiting the cell death pathway and stimulates cell metabolism by increasing the utilization of glucose.
- SHP1 (PTPN6): SHP-1/2 are tyrosine phosphatases. Here, SHP removes phosphates from PIP3 reverting it back to PIP2. (reverses the work of tyrosine kinase P13K) SHP is recruited to the PD-1 cytoplasmic tail when PD-1 ITIMs are phosphorylated.
- PI3K: PI3K converts membrane lipid PIP2 to PIP3 by adding a phosphate. PI3K activity is dependent upon CD28 co-stimulation because PI3K can bind to phosphorylated ITIMs on CD28. PI3K can also bind ICOS
- Ca²⁺: Calcium ions are second messengers, small-molecule biochemical mediators. Calcium is released from the ER by IP3. It diffuses throughough the cell enabling the signal to activate a variety of taget proteins. A certain calcium ion concentration must be acheived before targets can be activated.
- Bcl-xL: Bcl-xL is a transmembrane protein in the mitochondria. It is a anti-apoptosis protein because it prevents release of cytochrome c from the mitochondria.
- Erk: Erk is MAP kinase that is phosphorylated by MAPKK, Mek. SHP's and PP2A may also dephosphorylate Erk to some extent.
- AP-1: A heterodimeric protein composed of proteins belonging to the c-Fos, c-Jun, ATF and JDP families
- RASA1: Ras-GAP rapidly downregulates the activity of Ras by converting its bound GTP to GDP
- Ras-GTP: Ras is a small G protein of GTPase. It is located in the membrane, and it acts as a molecular switch. It is inactive when bound to GDP, but becomes active when GDP is switched for GTP. Binding the GTP induces a conformational change in Ras thus enabling it to bind to and do other things.
- DAG: Produced from PIP2 cleaveage by PLC-g. DAG is a membrane protein which can now recruit other signaling molecules to the membrane by serving as a binding target.
- IP3: IP3 is generated when PLC-g cleaves PIP2. IP3 is a second messanger that diffuses into the cytosol and binds to IP3 receptors on the ER therey opening calcium channels.
- CALM1: Calmodulin. Calmodulin is a calcium binding protein. Binding Ca ions induces a conformational change allowing calmodulin to bind to and regulate a variety of effector proteins.
- RASGRP1: RasGRP binds to DAG in the membrane where it can activate Ras
- Calcineurin (PPP3CA): Calcineurin is a protein phosphatase that acts on NFAT.
- NFKBIA: IkB. IkB is an inhibitory protein which when bound to NFkB holds it in an inactive state.
- IKK complex: IKK is a complex of serine kinases. It phosphorylates IkB, stimulating IkB's ubiquitination which targets IkB for degradation by the proteasome.
- PTEN: Phosphatase and tensin homolog - PTEN is constitutively expressed and is a PIP3 phosphatase.
- PDK1: Phosphoinositide-dependent kinase-1: recruited to the membrane by docking at PIP3 and phosphorylates/activates Akt
- Ras-GDP: Ras is a small G protein of GTPase. It is located in the membrane, and it acts as a molecular switch. It is inactive when bound to GDP, but becomes active when GDP is switched for GTP. Binding the GTP induces a conformational change in Ras thus enabling it to bind to and do other things.
- NRON: NRON is a long non-coding RNA
- CD8A: CD8 co-receptor - alpha subunit
- CD8B: CD8 co-receptor - beta subunit
- CD28: CD28 is a co-stimulatory surface receptor. It bind B7-1 and B7-2. After CD28 binds its ligand, it is phosphorylated by Lck. The effect of this phosphorylation activates P13K to generate PIP3 which recruits Itk to the cell membrane where Lck can phosphorylate it. Then Itk-P can recruit PLC-g
- CTLA4: Expression is enhanced by IL-2. Function is controlled largely by regulation of its surface expression. Initially CTLA-4 is in the intracellular membrane but moves to the cell surface after T-cell receptor signaling. When CTLA-4 cytoplasmic tail is NOT phosphorylated it binds to AP-2 (clathrin adapter molecule) and is removed from the surface. When the tail is phosphorylated AP-2 cannot bind and CTLA-4 is expressed on the surface. CTLA-4 competes with CD28 for B7 ligand, and it has a higher affinity of B7 in part because CTLA-4 binds B7 in a dimer. CTLA-4 interfers with the formation of lipid rafts, TCR:ZAP70 microclusters, and central supramolecular activation complex.
- PDCD1: PD-1 is repressed by pro-inflammatry cytokines. It's ligand, PD-L1, is constitutively expressed on T-cells. PD-1 contains a ITIM (immunoreceptor tyrosine-based inhibitory motif) in its cytoplasmic tail. When this ITIM is phosphorylated, it recruits either of 2 inhibitory phosphatases called SHP
- IL2: All three TFs (NFAT, AP-1, and NFkB) a needed to initiate IL-2 transcription.
Literature for components:
- NRON: PMID 24493213
References:
- Takahashi K et al. (2014) Long non-coding RNA in liver diseases. Hepatology. PMID 24493213
- Srikanth S et al. (2013) Orai1-NFAT signalling pathway triggered by T cell receptor stimulation. Mol Cells. PMID 23483280